Pathway figure: Impacts of MicroRNAs Induced by the Gut Microbiome on Regulating the Development of Colorectal Cancer
Paper: Impacts of MicroRNAs Induced by the Gut Microbiome on Regulating the Development of Colorectal Cancer. Juan Xing, et al. Front Cell Infect Microbiol. 2022;12:804689. PMC9047021, F1
Possible Homo sapiens genes, matched automatically to the figure's text: RAN, DGCR8, DROSHA

Caption: miRNA processing pathway. Host-derived miRNAs are synthesized in the nucleus and processed and then function in the cytoplasm. miRNA genes are transcribed into pri-miRNA through RNA polymerase II or RNA polymerase III subsequently cleaved by the microprocessor complex Drosha-DGCR8. The resulting precursor hairpins, the pre-miRNAs, are exported from the nucleus to the cytoplasm by exportin-5–Ran-GTP. In the cytoplasm, pre-miRNAs are cleaved into mature length by the Dicer in complex with TRBP. Functional strands of mature miRNAs are assembled with AGO proteins and a glycinetryptophan repeat-containing protein of 182 kDa (GW182), and then miRISC mediating target mRNAs silencing are recruited, whereas passenger strands are degraded. miRNAs regulate gene expression through two mechanisms. First, miRNA, with a wide range of complementary base pairs with mRNA, will guide miRISC to degrade mRNA, resulting in the instability or suppression of translation. Second, if miRNA and mRNA have partially complementary sequences, the miRISC will inhibit mRNA translation through the AGO protein.
